# PDK3

Organism: Mus musculus
Source: iPTMnet
Note: the organism is that of the substrates

Substrates (phosphorylation sites) (1):
- Pdha1 (pyruvate dehydrogenase E1 alpha 1): S293 (UniProt); S300 (UniProt); PMID 17208939, 17242355
